Ortholog: transmembrane protein 100
KEGG ortholog K28968
Symbol: TMEM100

[Genes in model organisms]
Homo sapiens (human): TMEM100
Rattus norvegicus (rat): Tmem100
